Organism: Homo sapiens
Source: OmniPath curated transcription factor targets

Targets, with the resources that list them (2):
- CCL5 (C-C motif chemokine ligand 5): CollecTRI, CytReg, DoRothEA, ExTRI, TRRUST; PMID 12050170, 12093895, 17074812, 17513757, 20589685, 22797700
- LDLR (low density lipoprotein receptor): CollecTRI, DoRothEA, ExTRI, NTNU.Curated, TRRUST; PMID 16303770, 18056793

Transcription factor: KLF13 (KLF transcription factor 13)
